RHEA:59128: 2-[(L-alanin-3-ylcarbamoyl)methyl]-3-(2-aminoethylcarbamoyl)-2-hydroxypropanoate synthase

Enzyme classification: EC 6.3.2.55, 2-[(L-alanin-3-ylcarbamoyl)methyl]-3-(2-aminoethylcarbamoyl)-2-hydroxypropanoate synthase
Equation: 2-[(2-aminoethylcarbamoyl)methyl]-2-hydroxybutanedioate + (S)-2,3-diaminopropanoate + ATP = 2-[(L-alanin-3-ylcarbamoyl)methyl]-3-(2-aminoethylcarbamoyl)-2-hydroxypropanoate + AMP + diphosphate
Left side:
- 2-[(2-aminoethylcarbamoyl)methyl]-2-hydroxybutanedioate: CHEBI:142970; formula C8H13N2O6, charge -1; SMILES [NH3+]CCNC(=O)C[C@](O)(CC(=O)[O-])C(=O)[O-]
- (S)-2,3-diaminopropanoate [3-amino-L-alanine zwitterion]: CHEBI:57721; formula C3H8N2O2, charge 0; SMILES N[C@@H](C[NH3+])C(=O)[O-]
- ATP [ATP(4−)]: CHEBI:30616; formula C10H12N5O13P3, charge -4; SMILES Nc1ncnc2c1ncn2[C@@H]1O[C@H](COP(=O)([O-])OP(=O)([O-])OP(=O)([O-])[O-])[C@@H](O)[C@H]1O
Right side:
- 2-[(L-alanin-3-ylcarbamoyl)methyl]-3-(2-aminoethylcarbamoyl)-2-hydroxypropanoate: CHEBI:142971; formula C11H20N4O7, charge 0; SMILES [NH3+]CCNC(=O)C[C@](O)(CC(=O)NC[C@H]([NH3+])C(=O)[O-])C(=O)[O-]
- AMP [adenosine 5'-monophosphate(2−)]: CHEBI:456215; formula C10H12N5O7P, charge -2; SMILES Nc1ncnc2c1ncn2[C@@H]1O[C@H](COP(=O)([O-])[O-])[C@@H](O)[C@H]1O
- diphosphate [diphosphate(3−)]: CHEBI:33019; formula HO7P2, charge -3; SMILES O=P([O-])([O-])OP(=O)([O-])O
Reaction SMILES (left to right): [NH3+]CCNC(=O)C[C@](O)(CC(=O)[O-])C(=O)[O-].N[C@@H](C[NH3+])C(=O)[O-].NC1=NC=NC2=C1N=CN2[C@@H]1O[C@H](COP(=O)([O-])OP(=O)([O-])OP(=O)([O-])[O-])[C@@H](O)[C@H]1O>>[NH3+]CCNC(=O)C[C@](O)(CC(=O)NC[C@H]([NH3+])C(=O)[O-])C(=O)[O-].NC1=NC=NC2=C1N=CN2[C@@H]1O[C@H](COP(=O)([O-])[O-])[C@@H](O)[C@H]1O.O=P([O-])([O-])OP(=O)([O-])O
Status: approved, chemically balanced.
Cross-references: MetaCyc RXN-19822

Enzymes curated in Swiss-Prot (1 proteins, 1 organisms):
- Staphylococcus aureus (strain NCTC 8325 / PS 47): sbnF, 2-[(L-alanin-3-ylcarbamoyl)methyl]-3-(2-aminoethylcarbamoyl)-2-hydroxypropanoate synthase (Q2G1M8; physiological direction left-to-right; experimental; PMID:19775248)

Literature: PMID:19775248
